MNXR154725: Transport of ArgGluPro, Extracellular

Reaction: PMF [side 1] + Arginyl-Glutamyl-Proline [side 1] = PMF [side 2] + Arginyl-Glutamyl-Proline [side 2]
Mass and charge balanced. Transport between compartments.
Compounds:
- PMF (MNXM01; mnx:PMF), H, charge 1, SMILES [H+]
- Arginyl-Glutamyl-Proline (MNXM744626; biggM:argglupro), C16H28N6O6, charge 0, SMILES NC(=[NH2+])NCCC[C@@H](N)C(=O)N[C@@H](CCC(=O)[O-])C(=O)N1CCC[C@@H]1C(=O)O

The same reaction in each source database:
- BiGG ARGGLUPROt (Transport of ArgGluPro, Extracellular): H+ [cytosol] + Arginyl-Glutamyl-Proline [cytosol] = H+ [extracellular] + Arginyl-Glutamyl-Proline [extracellular]
- VMH ARGGLUPROt: h [extracellular] + Arginyl-Glutamyl-Proline [extracellular] => h [cytosol] + Arginyl-Glutamyl-Proline [cytosol]
